outer-membrane receptor for ferric coprogen and ferric-rhodotorulic acid
KEGG ortholog K16088
Symbol: TC.FEV.OM1, fhuE, fpvA, fptA

Functional classification:
* KEGG Orthology (KO) > Brite Hierarchies > Protein families: signaling and cellular processes > Transporters
* Transporters > Other transporters > Pores ion channels

Genes in model organisms:
* Escherichia coli K-12 MG1655: fhuE
* Pseudomonas aeruginosa PAO1: fpvA, fpvB, fptA

Cross-references:
* COG: COG4773
* GO: 0015343
* TC: 1.B.14.1.3 1.B.14.1.8 1.B.14.1.10

References:
* Noinaj N et al. TonB-dependent transporters: regulation, structure, and function. Annu Rev Microbiol 64:43-60 (2010) doi:10.1146/annurev.micro.112408.134247
* Krewulak KD and Vogel HJ. Structural biology of bacterial iron uptake. Biochim Biophys Acta 1778:1781-804 (2008) doi:10.1016/j.bbamem.2007.07.026
